Iron (part 1 of 3)
Mus musculus, Comparative Toxicogenomics Database, MeSH D007501

Iron results in increased expression of mRNA:
- Alas2, Fth1, Ftl1 (PMID 16424395)
- Gsta1, Gsta4, Gstm1 (PMID 11755321)
- Mcoln1, Slc39a14, Tfrc (PMID 24569067)
- Hamp (PMID 11113132)
- Lcn2 (PMID 17350462)
- Slc11a2 (PMID 16648237)
- Slc40a1 (PMID 16565419)

Iron deficiency results in increased expression of mRNA:
- Ankrd37, Atp7a, Bnip3, Cybrd1, Mt1, Tfrc (PMID 23776592)
- Slc11a2, Slc40a1 (PMID 18648087)
- Mt2 (PMID 24089420)

Iron results in increased expression of protein:
- Gsta1, Gsta4, Gstm1 (PMID 11755321)
- Mcoln1, Slc11a2, Slc39a14 (PMID 24569067)
- Lcn2 (PMID 17350462)

Iron results in decreased expression of protein:
- Gsta1, Gstm1 (PMID 11755321)
- Slc40a1 (PMID 22659129)

Iron results in decreased activity of protein:
- Cat (PMID 12065085)
- Gsr (PMID 12504893)

Iron results in increased secretion of protein:
- Cxcl15, Il6 (PMID 26416317)

Iron results in decreased expression of mRNA:
- Fth1, Ftl1 (PMID 16424395)

Iron results in increased expression of:
- Ccnd1 (PMID 22649188)

Iron results in increased activity of protein:
- Odc1 (PMID 12065085)

Interactions in context:
- ABCC1 protein promotes the reaction [Nitric Oxide results in increased secretion of Iron] (PMID 16679408)
- ABCG2 protein affects the metabolism of Iron (PMID 17194590)
- ACO1 protein affects the metabolism of Iron (PMID 17194590)
- Drugs, Chinese Herbal inhibits the reaction [[Arachidonic Acid co-treated with Iron] results in increased expression of ALT protein] (PMID 27916511)
- Plant Extracts inhibits the reaction [[Arachidonic Acid co-treated with Iron] results in increased expression of ALT protein] (PMID 27916511)
- [ferrous chloride results in increased abundance of Iron] which results in increased expression of AQP4 mRNA (PMID 30914277)
- [ferrous chloride results in increased abundance of Iron] which results in increased expression of AQP4 protein (PMID 30914277)
- SB 203580 inhibits the reaction [[ferrous chloride results in increased abundance of Iron] which results in increased expression of AQP4 protein] (PMID 30914277)
- U 0126 inhibits the reaction [[ferrous chloride results in increased abundance of Iron] which results in increased expression of AQP4 protein] (PMID 30914277)
- Vitamin E inhibits the reaction [[ferrous chloride results in increased abundance of Iron] which results in increased expression of AQP4 protein] (PMID 30914277)
- ATM protein affects the abundance of Iron (PMID 15336622)
- [ATP7A gene mutant form co-treated with Iron deficiency] results in increased uptake of Copper (PMID 23776592)
- [ATP7A gene mutant form co-treated with Iron deficiency] results in increased uptake of Iron (PMID 23776592)
- ATP7A gene mutant form promotes the reaction [Iron deficiency results in increased expression of MT1 mRNA] (PMID 23776592)
- ATP7A gene mutant form results in decreased oxidation of Iron (PMID 23776592)
- ATP7A gene mutant form results in increased susceptibility to Iron deficiency (PMID 23776592)
- ATP7A protein mutant form affects the metabolism of Iron (PMID 25247420)
- Iron deficiency inhibits the reaction [ATP7A gene mutant form results in decreased oxidation of Iron] (PMID 23776592)
- B2M protein affects the metabolism of Iron (PMID 17194590)
- [Iron-Dextran Complex results in increased abundance of Iron] which results in increased expression of BAX protein (PMID 33393188)
- BMP6 gene mutant form results in increased abundance of Iron (PMID 19252486, 19252488)
- BMP6 protein results in decreased abundance of Iron (PMID 19252486)
- [Iron-Dextran Complex results in increased abundance of Iron] which results in increased expression of CASP3 protein (PMID 33393188)
- Iron deficiency inhibits the reaction [Benzoyl Peroxide results in decreased activity of CAT protein] (PMID 12067571)
- Iron promotes the reaction [Benzoyl Peroxide results in decreased activity of CAT protein] (PMID 12065085, 12504893)
- Iron promotes the reaction [cumene hydroperoxide results in decreased activity of CAT protein] (PMID 12065085)
- Iron promotes the reaction [Hydrogen Peroxide results in decreased activity of CAT protein] (PMID 12065085)
- Iron promotes the reaction [mezerein results in decreased activity of CAT protein] (PMID 12065085)
- Iron promotes the reaction [Tetradecanoylphorbol Acetate results in decreased activity of CAT protein] (PMID 12065085, 12504893)
- CP gene mutant form results in increased abundance of Iron (PMID 16988052)
- [CP gene mutant form results in increased abundance of Iron] which results in decreased expression of TFRC mRNA (PMID 16988052)
- [CP gene mutant form results in increased abundance of Iron] which results in increased expression of FTH1 mRNA (PMID 16988052)
- [CP gene mutant form results in increased abundance of Iron] which results in increased expression of FTL mRNA (PMID 16988052)
- [CP gene mutant form results in increased abundance of Iron] which results in increased expression of SLC11A1 mRNA (PMID 16988052)
- Iron inhibits the reaction [Diethylnitrosamine results in increased expression of CP protein] (PMID 19061943)
- Acetylcysteine inhibits the reaction [[Iron-Dextran Complex results in increased abundance of Iron] which results in increased expression of CTSK protein] (PMID 38971422)
- Deferoxamine inhibits the reaction [[Iron-Dextran Complex results in increased abundance of Iron] which results in increased expression of CTSK protein] (PMID 38971422)
- [Iron-Dextran Complex results in increased abundance of Iron] which results in increased expression of CTSK protein (PMID 38971422)
- EXOC6 protein affects the metabolism of Iron (PMID 17194590)
- [Aminolevulinic Acid results in decreased activity of FECH protein] which results in increased abundance of Iron (PMID 15078340)
- [Griseofulvin results in decreased activity of FECH protein] which results in decreased uptake of Iron (PMID 15078340)
- heme arginate inhibits the reaction [[Griseofulvin results in decreased activity of FECH protein] which results in decreased uptake of Iron] (PMID 15078340)
- [Porphobilinogen results in decreased activity of FECH protein] which results in increased abundance of Iron (PMID 15078340)
- Deferoxamine inhibits the reaction [[Iron-Dextran Complex results in increased abundance of Iron] which results in increased expression of FTH1 protein] (PMID 38971422)
- FTH1 protein affects the abundance of Iron (PMID 16448386)
- FTH1 protein affects the metabolism of Iron (PMID 17194590)
- FTH1 protein inhibits the reaction [Iron results in increased abundance of Reactive Oxygen Species] (PMID 18931039)
- [Iron-Dextran Complex results in increased abundance of Iron] which results in increased expression of FTH1 mRNA (PMID 33393188)
- [Iron-Dextran Complex results in increased abundance of Iron] which results in increased expression of FTH1 protein (PMID 38971422)
- [Iron co-treated with Ethanol] results in increased expression of FTL1 mRNA (PMID 24569067)
- Iron inhibits the reaction [Diethylnitrosamine results in decreased expression of FTL1 mRNA] (PMID 19061943)
- Quercetin inhibits the reaction [[Iron co-treated with Ethanol] results in increased expression of FTL1 mRNA] (PMID 24569067)
- Quercetin inhibits the reaction [Iron results in increased expression of FTL1 mRNA] (PMID 24569067)
- FTMT protein affects the localization of Iron (PMID 16757684)
- FXN protein affects the metabolism of Iron (PMID 17194590)
- GPX1 protein results in decreased susceptibility to Iron (PMID 16721761)
- Iron deficiency inhibits the reaction [Benzoyl Peroxide results in decreased activity of GSR protein] (PMID 12067571)
- [Iron-Dextran Complex results in increased abundance of Iron] which results in increased activity of GSR protein (PMID 33393188)
- Iron promotes the reaction [Benzoyl Peroxide results in decreased activity of GSR protein] (PMID 12504893)
- Iron promotes the reaction [Tetradecanoylphorbol Acetate results in decreased activity of GSR protein] (PMID 12504893)
- [Acetaminophen results in decreased expression of HAMP mRNA] which results in increased abundance of Iron (PMID 22610607)
- Deferoxamine inhibits the reaction [[Iron-Dextran Complex results in increased abundance of Iron] which results in increased expression of HAMP protein] (PMID 38971422)
- HAMP protein affects the metabolism of Iron (PMID 16574947, 17194590)
- HAMP protein results in decreased secretion of Iron (PMID 16648237)
- [Iron-Dextran Complex results in increased abundance of Iron] which results in increased expression of HAMP mRNA (PMID 33393188)
- [Iron-Dextran Complex results in increased abundance of Iron] which results in increased expression of HAMP protein (PMID 38971422)
- Iron inhibits the reaction [Diethylnitrosamine results in decreased expression of HAMP mRNA] (PMID 19061943)
- [HBB-B1 gene mutant form results in increased abundance of Iron] which results in decreased expression of TFR2 mRNA (PMID 17018382)
- [HBB-B1 gene mutant form results in increased abundance of Iron] which results in increased expression of SLC40A1 mRNA (PMID 17018382)
- HBB-B1 protein affects the abundance of Iron (PMID 17018382)
- [HBB-B2 gene mutant form results in increased abundance of Iron] which results in decreased expression of TFR2 mRNA (PMID 17018382)
- [HBB-B2 gene mutant form results in increased abundance of Iron] which results in increased expression of SLC40A1 mRNA (PMID 17018382)
- HBB-B2 protein affects the abundance of Iron (PMID 17018382)
- HEPH protein affects the metabolism of Iron (PMID 17194590)
- [HFE gene mutant form co-treated with TFR2 gene mutant form] results in increased abundance of Iron (PMID 22383097)
- HFE protein affects the abundance of Iron (PMID 18317567)
- HFE protein affects the metabolism of Iron (PMID 17194590)
- HIF1A gene mutant form results in decreased metabolism of Iron (PMID 16787915)
- HIF1A protein results in increased susceptibility to Iron (PMID 16787915)
- HJV protein affects the metabolism of Iron (PMID 17194590)
- HMOX1 protein results in increased metabolism of Iron (PMID 20709802)
- HTT protein mutant form results in decreased uptake of Iron (PMID 20547568)
- [Particulate Matter results in increased abundance of Iron] which results in increased secretion of IL1B protein (PMID 32007923)
- astragaloside A inhibits the reaction [[Iron-Dextran Complex results in increased abundance of Iron] which results in increased expression of IL6 protein] (PMID 33285147)
- [Iron-Dextran Complex results in increased abundance of Iron] which results in increased expression of IL6 protein (PMID 33285147)
- IREB2 protein affects the metabolism of Iron (PMID 17194590)
- ITLN1 protein binds to and results in increased uptake of Iron (PMID 16936804)
- LCN2 protein affects the metabolism of Iron (PMID 17194590)
- [ferrous chloride results in increased abundance of Iron] which results in increased phosphorylation of MAPK1 protein (PMID 30914277)
- [ferrous chloride results in increased abundance of Iron] which results in increased phosphorylation of MAPK3 protein (PMID 30914277)
- [Ethanol co-treated with Iron] results in increased expression of MCOLN1 mRNA (PMID 24569067)
- [Ethanol co-treated with Iron] results in increased expression of MCOLN1 protein (PMID 24569067)
- Quercetin inhibits the reaction [[Ethanol co-treated with Iron] results in increased expression of MCOLN1 mRNA] (PMID 24569067)
- Quercetin inhibits the reaction [[Ethanol co-treated with Iron] results in increased expression of MCOLN1 protein] (PMID 24569067)
- Quercetin inhibits the reaction [Iron results in increased expression of MCOLN1 mRNA] (PMID 24569067)
- Quercetin inhibits the reaction [Iron results in increased expression of MCOLN1 protein] (PMID 24569067)
- [MIOX protein binds to Iron] which binds to Inositol (PMID 17012379)
- Acetylcysteine inhibits the reaction [[Iron-Dextran Complex results in increased abundance of Iron] which results in increased expression of MMP9 protein] (PMID 38971422)
- Deferoxamine inhibits the reaction [[Iron-Dextran Complex results in increased abundance of Iron] which results in increased expression of MMP9 protein] (PMID 38971422)
- [Iron-Dextran Complex results in increased abundance of Iron] which results in increased expression of MMP9 protein (PMID 38971422)
- NFE2L2 protein promotes the reaction [SLC40A1 protein results in increased export of Iron] (PMID 21303654)
- Iron inhibits the reaction [Asbestos, Crocidolite results in increased expression of NOS2 mRNA] (PMID 11461780)
- Iron inhibits the reaction [Asbestos, Crocidolite results in increased expression of NOS2 protein] (PMID 11461780)
- NPC1 gene mutant form results in decreased abundance of Iron (PMID 24901380)
- Iron affects the reaction [3-chloroperbenzoic acid results in increased activity of ODC1 protein] (PMID 7653998)
- Iron deficiency inhibits the reaction [Benzoyl Peroxide results in increased activity of ODC1 protein] (PMID 12067571)
- Iron promotes the reaction [Benzoyl Peroxide results in increased activity of ODC1 protein] (PMID 12065085, 12504893)
- Iron promotes the reaction [cumene hydroperoxide results in increased activity of ODC1 protein] (PMID 12065085)
- Iron promotes the reaction [Hydrogen Peroxide results in increased activity of ODC1 protein] (PMID 12065085)
- Iron promotes the reaction [mezerein results in increased activity of ODC1 protein] (PMID 12065085)
- Iron promotes the reaction [Tetradecanoylphorbol Acetate results in increased activity of ODC1 protein] (PMID 12065085, 12504893)
- Edetic Acid inhibits the reaction [[Hydrogen Peroxide co-treated with Iron] results in increased cleavage of PRNP protein] (PMID 16595185)
- [Hydrogen Peroxide co-treated with Iron] results in increased cleavage of PRNP protein (PMID 16595185)
- Iron, Dietary inhibits the reaction [PRNP gene mutant form results in decreased abundance of Iron] (PMID 23478311)
- PRNP gene mutant form results in decreased abundance of Iron (PMID 23478311)
- astragaloside A inhibits the reaction [[Iron-Dextran Complex results in increased abundance of Iron] which results in decreased expression of RHO mRNA] (PMID 33285147)
- [Iron-Dextran Complex results in increased abundance of Iron] which results in decreased expression of RHO mRNA (PMID 33285147)
- astragaloside A inhibits the reaction [[Iron-Dextran Complex results in increased abundance of Iron] which results in decreased expression of RPE65 mRNA] (PMID 33285147)
- [Iron-Dextran Complex results in increased abundance of Iron] which results in decreased expression of RPE65 mRNA (PMID 33285147)
- [Iron co-treated with Oxygen] binds to RRM2 protein (PMID 16829694)
- [Ethanol co-treated with Iron] results in increased expression of SLC11A2 mRNA (PMID 24569067)
- [Ethanol co-treated with Iron] results in increased expression of SLC11A2 protein (PMID 24569067)
- Iron inhibits the reaction [Diethylnitrosamine results in decreased expression of SLC11A2 protein] (PMID 19061943)
- Quercetin inhibits the reaction [[Ethanol co-treated with Iron] results in increased expression of SLC11A2 mRNA] (PMID 24569067)
- Quercetin inhibits the reaction [[Ethanol co-treated with Iron] results in increased expression of SLC11A2 protein] (PMID 24569067)
- Quercetin inhibits the reaction [Iron results in increased expression of SLC11A2 mRNA] (PMID 24569067)
- Quercetin inhibits the reaction [Iron results in increased expression of SLC11A2 protein] (PMID 24569067)
- SLC11A2 gene mutant form results in decreased transport of Iron (PMID 17116712)
- SLC11A2 protein affects the metabolism of Iron (PMID 17194590)
- [SLC11A2 protein mutant form results in decreased phosphorylation of SLC11A2 protein] which results in decreased uptake of Iron (PMID 27681840)
- SLC11A2 protein results in increased uptake of Iron (PMID 27681840)
- [Staurosporine results in decreased phosphorylation of SLC11A2 protein] which results in decreased uptake of Iron (PMID 27681840)
- 4,7-diphenylphenanthroline sulfonate inhibits the reaction [SLC39A14 protein results in increased uptake of Iron] (PMID 16950869)
- [Ethanol co-treated with Iron] results in increased expression of SLC39A14 mRNA (PMID 24569067)
- [Ethanol co-treated with Iron] results in increased expression of SLC39A14 protein (PMID 24569067)
- Quercetin inhibits the reaction [[Ethanol co-treated with Iron] results in increased expression of SLC39A14 mRNA] (PMID 24569067)
- Quercetin inhibits the reaction [[Ethanol co-treated with Iron] results in increased expression of SLC39A14 protein] (PMID 24569067)
- Quercetin inhibits the reaction [Iron results in increased expression of SLC39A14 mRNA] (PMID 24569067)
- Quercetin inhibits the reaction [Iron results in increased expression of SLC39A14 protein] (PMID 24569067)
- SLC39A14 protein results in increased import of Iron (PMID 22898811)
- SLC39A14 protein results in increased uptake of Iron (PMID 16950869)
- Iron inhibits the reaction [SLC39A8 protein results in increased uptake of Zinc] (PMID 27956349)
- Protons affects the reaction [SLC39A8 protein results in increased import of Iron] (PMID 22898811)
- SLC39A8 protein results in increased import of Iron (PMID 22898811)
- [Iron-Dextran Complex results in increased abundance of Iron] which results in increased expression of SLC40A1 mRNA (PMID 33393188)
- Iron inhibits the reaction [Diethylnitrosamine results in decreased expression of SLC40A1 mRNA] (PMID 19061943)
- Iron inhibits the reaction [Diethylnitrosamine results in decreased expression of SLC40A1 protein] (PMID 19061943)
- SLC40A1 protein affects the metabolism of Iron (PMID 17194590)
- SLC40A1 protein inhibits the reaction [ferrous sulfate results in increased uptake of Iron] (PMID 19913091)
- SLC40A1 protein mutant form results in decreased export of Iron (PMID 16457665)
- SLC40A1 protein mutant form results in increased export of Iron (PMID 16457665)
- SLC40A1 protein results in increased export of Iron (PMID 16457665, 21303654)
- EUK-189 results in decreased susceptibility to [Iron co-treated with Paraquat co-treated with SNCA gene mutant form] (PMID 21039522)
- [Corn Oil co-treated with Iron] results in decreased activity of SOD1 protein (PMID 17194920)
- Iron promotes the reaction [Corn Oil results in decreased activity of SOD1 protein] (PMID 17194920)
- SOD1 protein affects the abundance of Iron (PMID 19482077)
- Deferoxamine inhibits the reaction [SOD2 protein affects the reaction [Ethanol results in increased abundance of Iron]] (PMID 19063909)
- SOD2 protein affects the reaction [Ethanol results in increased abundance of Iron] (PMID 19063909)
- STEAP2 protein results in increased reduction of Iron (PMID 16609065)
- STEAP2 protein results in increased uptake of Iron (PMID 16609065)
- STEAP3 protein affects the metabolism of Iron (PMID 17194590)
- STEAP3 protein results in increased reduction of Iron (PMID 16609065)
- STEAP3 protein results in increased uptake of Iron (PMID 16609065)
- STEAP4 protein results in increased reduction of Iron (PMID 16609065)
- STEAP4 protein results in increased uptake of Iron (PMID 16609065)
- Iron inhibits the reaction [Diethylnitrosamine results in decreased expression of TFR2 protein] (PMID 19061943)
- TFR2 protein affects the metabolism of Iron (PMID 17194590, 17241880)
- TFR2 protein mutant form results in increased uptake of Iron (PMID 16935854)
- [Iron co-treated with Ethanol] results in increased expression of TFRC mRNA (PMID 24569067)
- Iron inhibits the reaction [Diethylnitrosamine results in increased expression of TFRC protein] (PMID 19061943)
- Quercetin inhibits the reaction [[Iron co-treated with Ethanol] results in increased expression of TFRC mRNA] (PMID 24569067)
- Quercetin inhibits the reaction [Iron results in increased expression of TFRC mRNA] (PMID 24569067)
- TFRC protein affects the metabolism of Iron (PMID 17194590)
- [Zinc deficiency results in increased abundance of Iron] which results in increased expression of TFRC mRNA (PMID 18073202)
- [Zinc deficiency results in increased abundance of Iron] which results in increased expression of TFRC protein (PMID 18073202)
- astragaloside A inhibits the reaction [[Iron-Dextran Complex results in increased abundance of Iron] which results in increased expression of TNF protein] (PMID 33285147)
- [Iron-Dextran Complex results in increased abundance of Iron] which results in increased expression of TNF protein (PMID 33285147)
- TNF protein results in decreased abundance of Iron (PMID 19900513)
- TNF protein results in increased uptake of Iron (PMID 10865941)
- Acetylcysteine inhibits the reaction [[Iron-Dextran Complex results in increased abundance of Iron] which results in increased expression of TNFSF11] (PMID 38971422)
